MRPS18 (SGD:S000005250)
GO-CAM causal activity model. Organism: Saccharomyces cerevisiae S288C.

Annotated activities:
- MRPS18 acts in mitochondrial translation [curator inference: PMID 12392552]
- MRPS18 has structural constituent of ribosome [direct assay: PMID 12392552]
Other statements:
- MRPS18 (located in mitochondrion) [high throughput direct assay: PMID 24769239]
- MRPS18 (part of mitochondrial small ribosomal subunit) [direct assay: PMID 9151978]